phosphatidylinositol biosynthesis II (eukaryotes) (MetaCyc pathway; reactions matched in BKMS-react)

1. CDP-diacylglycerol + myo-inositol = CMP + 1-phosphatidyl-1D-myo-inositol
   enzyme: CDP-diacylglycerol-inositol 3-phosphatidyltransferase (EC 2.7.8.11) [Homo sapiens CDIPT; Mus musculus Cdipt; Saccharomyces cerevisiae S288C PIS1; Arabidopsis thaliana PIS1, PIS2]
   note: natural substrates
   ids: KEGG R01802; MetaCyc 2.7.8.11-RXN; SABIO-RK 1888; BRENDA BR48086
Gene names in square brackets are Swiss-Prot proteins with that EC number.